MNXR130391: beta-lactamase

Reaction: cefteram (MNXM46008) + H2O (WATER) = Substituted beta-amino acid (MNXM740674)
Not balanced or not checked.
Compounds:
- cefteram (MNXM46008; chebi:135776), C16H17N9O5S2, charge 0, SMILES CO/N=C(\C(=O)N[C@@H]1C(=O)N2C(C(=O)O)=C(CN3N=NC(C)=N3)CS[C@H]12)C1=CSC(N)=N1
- H2O (WATER; mnx:WATER), H2O, charge 0, SMILES [H]O[H]
- Substituted beta-amino acid (MNXM740674; sabiorkM:6865)
EC numbers: 3.5.2.6 (beta-lactamase)

The same reaction in each source database:
- SABIO-RK 11296: H2O + Cefteram = Substituted beta-amino acid
